EC 1.17.1.3: leucoanthocyanidin reductase (BRENDA) (part 2 of 2)
Reaction: (2R,3S)-catechin + NADP+ + H2O = 2,3-trans-3,4-cis-leucocyanidin + NADPH + H+

Localisation:
- cytosol; Fagopyrum tataricum [Kim 2014]

Source tissue:
- accumulation of catechins is greater in the buds and younger leaves than in the mature leaves, stems and roots; Camellia sinensis [Wang 2018]
- gene expression of FtLAR during sprout development under dark and light conditions in cvs. T8 and T10, determination of catechin and epicatechin contents in sprouts, the expression pattern of anthocyanidin reductase (ANR) and leucoanthocyanidin reductase (LAR) do not match the accumulation pattern of proanthocyanidins in different organs of the two cultivars Hokkai T8 and Hokkai T10. FtLAR does not show large variations in its expression patterns among all the organs in cultivars Hokkai T8 and T10. Epicatechin content is higher than the catechin content in both T8 and T10. In T10, catechin is found mostly in the flowers and roots, whereas in T8, higher amounts are found in leaves and seeds at stage 1. Catechin content in T10 is highest in roots. Hokkai T10 wild roots in the soil and hairy roots are red in color. The catechin content is correlated with color pigment; Fagopyrum tataricum [Kim 2014]
- tissue-specific expression of isozymes LAR1-LAR3, FeLAR1 is expressed mainly in stems, leaves, buds, flowers, and 2nd- and 3rd-stage seeds; Fagopyrum esculentum [Matsui 2016]
- tissue-specific expression of isozymes LAR1-LAR3, FeLAR2 is expressed very strongly inbuds; Fagopyrum esculentum [Matsui 2016]
- tissue-specific expression of isozymes LAR1-LAR3, FeLAR3 is expressed mainly in 1st- and 2nd-stage seeds; Fagopyrum esculentum [Matsui 2016]
- berry; Vitis vinifera [Gagne 2009]
- bud; Fagopyrum esculentum [Matsui 2016]
- caryopsis; Hordeum vulgare [Tanner 1993]
- cell suspension culture; Pseudotsuga menziesii [Stafford 1984]
- cotyledon; Fagopyrum esculentum [Matsui 2016]
- epidermis; Malus domestica, Malus asiatica, Malus sikkimensis, Malus prunifolia [Liao 2015]
- exocarp; Vitis vinifera [Gagne 2009]
- flower; Vitis vinifera, Theobroma cacao, Fagopyrum esculentum, Fagopyrum tataricum [Gagne 2009, Liu 2013, Matsui 2016, Kim 2014]
- flower (lower level of LAR2 expression than in seed); Vitis vinifera [Bogs 2005]
- fruit; Malus domestica, Malus asiatica, Malus sikkimensis, Malus prunifolia [Liao 2015]
- fruit (from 5-year-old plants); Vitis vinifera [Wen 2015]
- fruit (relationship of development of tannin cells and transcript level of the DkLAR gene, analysis of different cultivars, overview); Diospyros kaki [Wang 2010]
- fruit (skin); Vitis vinifera [Lacampagne 2010]
- fruit skin (LAR1 is highly expressed in immature and mature fruit skins of cv. FuJi, enzyme expression profile, overview); Malus domestica [Liao 2015]
- fruit skin (LAR1 is highly expressed in immature and mature fruit skins of the crabapple Malus prunifolia, enzyme expression profile, overview); Malus prunifolia [Liao 2015]
- fruit skin (LAR1 transcript level is almost undetectable in immature and mature fruit skins of the apple Malus asiatica, enzyme expression profile, overview); Malus asiatica [Liao 2015]
- fruit skin (LAR1 transcript level is almost undetectable in immature and mature fruit skins of the crabapple Malus sikkihensis, enzyme expression profile, overview); Malus sikkimensis [Liao 2015]
- fruit skin (LAR2 is highly expressed in mature fruit skin of cv. FuJi, enzyme expression profile, overview); Malus domestica [Liao 2015]
- hairy root; Fagopyrum tataricum [Kim 2014]
- leaf; Desmodium uncinatum, Onobrychis viciifolia, Theobroma cacao, Camellia sinensis, Fagopyrum esculentum, Fagopyrum tataricum [Tanner 2003, Tanner 1993, Liu 2013, Kumar 2017, Matsui 2016, Zhao 2017, Pang 2013, Wang 2018, Kim 2014]
- leaf (2 young leaves and bud); Camellia sinensis [Punyasiri 2004]
- leaf (both isoforms LAR1 and LAR2 decreasing expression from early to late stages of leaf development); Vitis vinifera, Malus domestica [Pfeiffer 2006]
- leaf (both isoforms LAR1 and LAR2 show decreasing expression from early to late stages of leaf development); Malus domestica [Pfeiffer 2006]
- leaf (low expression); Populus trichocarpa [Yuan 2012]
- leaf (low level of LAR1 expression); Vitis vinifera [Bogs 2005]
- leaf (lower level of LAR2 expression than in seed); Vitis vinifera [Bogs 2005]
- leaf (small unexpanded leaflets); Desmodium uncinatum [Tanner 2003]
- leaf (steady-state levels of anthocyanidin reductase and leucoanthocyanidin reductase correlate with the levels of proanthocyanidins in wild-type and trasgenic plants); Lotus corniculatus [Paolocci 2007]
- leaf (young leaves, enzyme activity declines in mature phases of leaf development); Onobrychis viciifolia [Joseph 1998]
- leaf bud; Camellia sinensis [Wang 2018]
- needle; Pseudotsuga menziesii [Stafford 1984]
- petiole (low expression); Populus trichocarpa [Yuan 2012]
- pod (pod exocarp); Theobroma cacao [Liu 2013]
- root; Fagopyrum esculentum, Camellia sinensis, Fagopyrum tataricum [Matsui 2016, Wang 2018, Kim 2014]
- root (high expression); Populus trichocarpa [Yuan 2012]
- root (preferrently expressed); Populus trichocarpa [Wang 2013]
- seed; Theobroma cacao, Fagopyrum esculentum, Fagopyrum tataricum [Liu 2013, Matsui 2016, Kim 2014]
- seed (highest expression of LAR2 in seed, with maximum expression at veraison); Vitis vinifera [Bogs 2005]
- seed (isoform LAR1 seed specific, with the highest expression occurring 2 weeks after flowering); Vitis vinifera [Bogs 2005]
- seed coat; Medicago truncatula [Liu 2016]
- seedling; Fagopyrum esculentum, Fagopyrum tataricum [Matsui 2016, Kim 2014]
- skin (berry skin, low level of LAR1 expression); Vitis vinifera [Bogs 2005]
- skin (berry skin, lower level of LAR2 expression than in seed); Vitis vinifera [Bogs 2005]
- sprout (grown under light or dark condition); Fagopyrum tataricum [Kim 2014]
- stem; Fagopyrum tataricum [Kim 2014]
- stem (low expression); Populus trichocarpa [Yuan 2012]
- stem (young fine shoots); Camellia sinensis [Wang 2018]

Variants:
- a lar-1/anr-1 double mutant displays darkred colour resulting from redirected metabolic flow from anthocyanidin to anthocyanin; Medicago truncatula [Liu 2016]
- generation of pyramided transgenic lines overexpressing CsDFR and CsANR is implemented for evaluation purpose in relation to flavan-3-ol accumulation and for analyzing their combinatorial influence on the improvement of overall antioxidant potential, no morphological difference is observed between the CsDFR/CsANR overexpressing transgenic plants generated by reciprocal crosses with each other. No significant changes in growth pattern are observed in pyramided transgenic tobacco lines as compared to control tobacco plants. Both reciprocal crosses do not show significant change in plant height, stem diameter, and number of leaves as compared to control tobacco plants, which are measured at the flowering time, but the pyramided transgenic lines show a higher number of fruits/capsules per plant, increased seed yield per plant, and weight of seed (grams) compared to control tobacco plants. Increased transcript expression of flavan-3-ol/anthocyanin biosynthetic pathway genes in pyramided transgenic tobacco plants occurs. Improved antioxidant potential under the influence of CsDFR and CsANR overexpression in pyramided transgenic tobacco plants. Phenotype, overview; Camellia sinensis [Kumar 2017]
- isoform LAR1 gene produces active proteins upon expression in Escherichia coli and is affected by the same basic helix-loop-helix transcription factor that promotes proanthocyanidin accumulation in cells of palisade and spongy mesophyll; Lotus corniculatus [Paolocci 2007]
- K143G (no activity with authentic 4beta-(S-cysteinyl)-epicatechin with recombinant mutant LAR); Medicago truncatula [Liu 2016]

Subunits:
- three-dimensional structure and structure comparisons, overview; Vitis vinifera [Mauge 2010]
- x * 36000, about, sequence calculation; Camellia sinensis [Wang 2018]
- x * 37000, about, sequence calculation; Camellia sinensis [Wang 2018]
- x * 43000, about, sequence calculation; Camellia sinensis [Wang 2018]
- x * 43300, about, sequence calculation; Fagopyrum tataricum [Kim 2014]
- x * 46943.3, recombinant enzyme, mass spectrometry; Vitis vinifera [Mauge 2010]
- monomer (1 * 45000, SDS-PAGE); Desmodium uncinatum [Tanner 2003]
- monomer (1 * 45000, native enzyme, SDS-PAGE); Desmodium uncinatum [Tanner 2003]

Molecular weight:
- 45000 Da (1 * 45000, SDS-PAGE); Desmodium uncinatum [Tanner 2003]
- 45000 Da (1 * 45000, native enzyme, SDS-PAGE); Desmodium uncinatum [Tanner 2003]
- 52000 Da (gel filtration); Desmodium uncinatum [Tanner 2003]
- 52000 Da (native enzyme, gel filtration); Desmodium uncinatum [Tanner 2003]

pH optimum:
- 5.5-6 (depending on the buffer system used); Medicago truncatula [Xie 2004]
- 6 (assay at, combined flavanone 4-reductase/leucoanthocyanidin 4-reductae activity); Camellia sinensis [Punyasiri 2004]
- 6.6; Hordeum vulgare, Onobrychis viciifolia [Tanner 1993]
- 7; Desmodium uncinatum [Tanner 2003]
- 7 (assay at); Arabidopsis thaliana, Theobroma cacao, Medicago truncatula [Xie 2004, Liu 2013, Liu 2016]
- 7 (broad optimum); Desmodium uncinatum [Tanner 2003]
- 7.4; Pseudotsuga menziesii [Stafford 1984]
- 7.5 (assay at); Vitis vinifera [Lacampagne 2010, Wen 2015]
- 7.6 (combined dihydroflavonol 4-reductase/leucoanthocyanidin 4-reductae activity); Camellia sinensis [Punyasiri 2004]

pH range:
- 6-7 (both isoforms LAR1 and LAR2); Vitis vinifera, Malus domestica [Pfeiffer 2006]
- 6-7.5 (80% activity at pH 6 and pH 7.5); Hordeum vulgare, Onobrychis viciifolia [Tanner 1993]
- 6.2-7.8 (95% activity at pH 6.2 and pH 7.8); Desmodium uncinatum [Tanner 2003]
- 6.2-7.8 (95% of maximal activity at pH 76.2 and pH 7.8); Desmodium uncinatum [Tanner 2003]
- 6.4-8 (no significant changes between pH 6.4 and pH 8.0); Pseudotsuga menziesii [Stafford 1984]

Temperature optimum:
- 22 °C (assay at room temperature); Medicago truncatula [Liu 2016]
- 25 °C (assay at); Camellia sinensis, Vitis vinifera [Punyasiri 2004, Lacampagne 2010, Wen 2015]
- 30 °C; Malus domestica [Pfeiffer 2006]
- 30 °C (assay at); Desmodium uncinatum, Theobroma cacao [Tanner 2003, Liu 2013]
- 37 °C; Malus domestica [Pfeiffer 2006]
- 37 °C (both isoforms LAR1 and LAR2); Vitis vinifera [Pfeiffer 2006]
- 45 °C; Medicago truncatula [Xie 2004]
- 55 °C; Arabidopsis thaliana [Xie 2004]

pI:
- 5.27 (sequence calculation); Camellia sinensis, Fagopyrum tataricum [Wang 2018, Kim 2014]
- 5.34 (sequence calculation); Camellia sinensis [Wang 2018]
- 5.43 (sequence calculation); Camellia sinensis [Pang 2013, Wang 2018]

Stability:
- only little loss of activity after freezing and thawing; Onobrychis viciifolia [Tanner 1993]
- unstable in desalted extracts; Hordeum vulgare [Tanner 1993]

Storage:
- 4°C, desalted extract, 40% loss of activity after 90 min; Hordeum vulgare [Tanner 1993]
- 4°C, desalted extract, only little loss of activity after 90 min; Onobrychis viciifolia [Tanner 1993]

Crystal structure:
- LAR1 in complex with or without NADPH and one of its natural products, (+)-catechin, X-ray diffraction structure determination and analysis at 1.75-2.72 A resolution; Vitis vinifera [Mauge 2010]
- near homogeneity; Desmodium uncinatum [Tanner 2003]

Cloning:
- determination of DNA and amino acid sequences, expression in Escherichia coli strain XL-1 Blue, Nicotiana tabacum, and Trifolium repens, plant transformations via Agrobacterium tumefaciens infection system; Desmodium uncinatum [Tanner 2003]
- ectopic expression of CsLAR leads to the formation of (+)-catechin, but also of (-)-epicatechin in anthocyanin producing tissues of tobacco plants; Camellia sinensis [Zhao 2017]
- expression in Escherichia coli strain BL21(DE3); Arabidopsis thaliana [Xie 2004]
- expression in Escherichia coli strain DH5alpha, expression as MBT-fusion protein followed by cleavage of the protein tag by Factor Xa protease; Medicago truncatula [Xie 2004]
- expression of His-tagged LAR1 in Escherichia coli; Vitis vinifera [Mauge 2010]
- gene DkLAR, DNA and amino acid sequence determination and analysis, genotyping and phylogenetic analysis. Expression of the DkLAR gene in Chinese pollination-constant non-astringent, PCNA, genotype is coincident with the tannin cell development, but is not in Japanese PCNA and Chinese pollination-variant astringent PCA genotypes; Diospyros kaki [Wang 2010]
- gene DkLAR, DNA and amino acid sequence determination and analysis, genotyping. Expression of the DkLAR gene in Chinese pollination-constant non-astringent, PCNA, genotype is coincident with the tannin cell development, but is not in Japanese PCNA and Chinese pollination-variant astringent PCA genotypes; Diospyros kaki [Wang 2010]
- gene LAR, co-overexpression with anthocyanidin reductase (ANR) in Nicotiana tabacum cv. Xanthi by Agrobacterium tumefaciens-mediated transformation, semiquantitative expression analysis; Camellia sinensis [Kumar 2017]
- gene lar, DNA and amino acid sequence determination and analysis, sequence comaprisons and phylogenetic analysis, cloned from two cultivars, Hokkai T8 and T10, quantitative real-time RT-PCR enzyme expression analysis; Fagopyrum tataricum [Kim 2014]
- gene lar, overexpression of the enzyme in Medicago truncatula hairy roots, conversion of 4beta-(S-cysteinyl)-epicatechin to epicatechin by recombinant LAR; Medicago truncatula [Liu 2016]
- gene LAR, quantitative real-time PCR enzyme expression analysis; Malus domestica, Malus asiatica, Malus sikkimensis, Malus prunifolia [Liao 2015]
- gene LAR1, cloned from leaves, DNA and amino acid sequence determination and analysis, genotyping, the three LAR loci, FeLAR1, FeLAR2, and FeLAR3, are not genetically linked, phylogenetic analysis; Fagopyrum esculentum [Matsui 2016]
- gene LAR1, quantitative real-time PCR enzyme expression analysis, recombinant expression in Nicotiana tabacum cv. Petite Havana SR1 using the transfection method with Agrobacterium tumefaciens strain GV3101 and under control of the CaMV 35S promoter. The proanthocyanidin contents in either white- or pale pink-colored transgenic flowers are significantly lower than that of wild-type flowers. In contrast, both pale-pink and white flowers of the transgenic lines accumulate slightly higher levels of epicatechin than wild-type flowers, but the changes do not reach statistical significance. No significant change in catechin content is observed between wild-type flowers and either white- or pale pink-colored transgenic flowers, phenotypes, overview; Malus domestica [Liao 2015]
- gene LAR2, cloned from leaves, DNA and amino acid sequence determination and analysis, genotyping, the three LAR loci, FeLAR1, FeLAR2, and FeLAR3, are not genetically linked, phylogenetic analysis; Fagopyrum esculentum [Matsui 2016]
- gene LAR3, cloned from leaves, DNA and amino acid sequence determination and analysis, genotyping, the three LAR loci, FeLAR1, FeLAR2, and FeLAR3, are not genetically linked, phylogenetic analysis; Fagopyrum esculentum [Matsui 2016]
- gene LAR3, DNA and amino acid sequence determination, genotyping, genetic organization and allelic structure of the gene, identification of nonsynonymous substitutions, and to analysis of motifs in the promoter, recombinant expression in Nicotiana benthamiana, and quantitative RT-PCR analyis of allele-specific gene expression of the PaLAR3 alleles; Picea abies [Nemesio-Gorriz 2016]
- gene LARa, complementary DNA library construction, DNA and amino acid sequence determination and analysis, phylogenetic analysis and tree, functional expression of His6-tagged enzyme in Escherichia coli strain M15. Recombinant ectopic expression of CsLAR leads to the accumulation of low levels of proanthocyanidin precursors and their conjugates in Medicago truncatula hairy roots and anthocyanin-overproducing Nicotiana tabacum, but levels of oligomeric proanthocyanidins are very low. The expression of CsLAR in tobacco overproducing anthocyanin leads to the accumulation of higher levels of epicatechin and its glucoside than of catechin, phenotype and flavonoid compounds contents, overview; Camellia sinensis [Pang 2013]
- gene LARa, DNA and amino acid sequence determination and analysis, sequence comparisons and phylogenetic analysis, recombinant expression in Escherichia coli, recombinant expression in transgenic Nicotianan tabacum and Arabidopsis thaliana via Agrobacterium tumefaciens strains EHA105 and C58C1?mediated transformation, quantitative real?time PCR enzyme expression analysis. In Arabidopsis thaliana, contents of both insoluble and soluble proanthocyanidins extracted from the seeds are reduced in the overexpressing CsLARs lines compared with wild-type, although CsLARs catalyze leucocyanidins conversion to catechin in vitro, no catechin is detected in any transgenic Arabidopsis thaliana lines. Also no proanthocyanidins are detected in the transgenic tobacco; Camellia sinensis [Wang 2018]
- gene LARb, DNA and amino acid sequence determination and analysis, sequence comparisons and phylogenetic analysis, recombinant expression in Escherichia coli, recombinant expression in transgenic Nicotianan tabacum and Arabidopsis thaliana via Agrobacterium tumefaciens strains EHA105 and C58C1-mediated transformation, quantitative real-time PCR enzyme expression analysis. In Arabidopsis thaliana, contents of both insoluble and soluble proanthocyanidins extracted from the seeds are reduced in the overexpressing CsLARs lines compared with wild-type, although CsLARs catalyze leucocyanidins conversion to catechin in vitro, no catechin is detected in any transgenic Arabidopsis thaliana lines. Also no proanthocyanidins are detected in the transgenic tobacco; Camellia sinensis [Wang 2018]
- gene LARc, DNA and amino acid sequence determination and analysis, sequence comparisons and phylogenetic analysis, recombinant expression in Escherichia coli, recombinant expression in transgenic Nicotianan tabacum and Arabidopsis thaliana via Agrobacterium tumefaciens strain s EHA105 and C58C1-mediated transformation, quantitative real-time PCR enzyme expression analysis. In Arabidopsis thaliana, contents of both insoluble and soluble proanthocyanidins extracted from the seeds are reduced in the overexpressing CsLARs lines compared with wild-type, although CsLARs catalyze leucocyanidins conversion to catechin in vitro, no catechin is detected in any transgenic Arabidopsis thaliana lines. Also no proanthocyanidins are detected in the transgenic tobacco; Camellia sinensis [Wang 2018]
- gene LARc, DNA and amino acid sequence determination and analysis, sequence comparisons and phylogenetic analysis, recombinant expression in Escherichia coli, recombinant expression in transgenic Nicotianan tabacum and Arabidopsis thaliana via Agrobacterium tumefaciens strain s EHA105 and C58C1?mediated transformation, quantitative real?time PCR enzyme expression analysis. In Arabidopsis thaliana, contents of both insoluble and soluble proanthocyanidins extracted from the seeds are reduced in the overexpressing CsLARs lines compared with wild-type, although CsLARs catalyze leucocyanidins conversion to catechin in vitro, no catechin is detected in any transgenic Arabidopsis thaliana lines. Also no proanthocyanidins are detected in the transgenic tobacco; Camellia sinensis [Wang 2018]
- genes Vv lar1 and Vv lar2, quantitative real-time RT-PCR enzyme expression analysis; Vitis vinifera [Wen 2015]
- genes Vvlar1 and Vvlar2, quantitative real-time RT-PCR enzyme expression analysis; Vitis vinifera [Wen 2015]
- recombinantly expressed in Escherichia coli; Theobroma cacao [Liu 2013]

Purification:
- native enzyme to near homogeneity from leaves, about 48500fold; Desmodium uncinatum [Tanner 2003]
- partially; Camellia sinensis [Punyasiri 2004]
- recombinant enzyme from Escherichia coli; Arabidopsis thaliana, Medicago truncatula [Xie 2004]
- recombinant His-tagged LAR1 from Escherichia coli by nickel affinity chromatography; Vitis vinifera [Mauge 2010]

Names used:
- LAR belongs to the short-chain dehydrogenase/reductase superfamily and to the PIP (pinoresinol-lariciresinol reductase, isoflavone reductase, and phenylcoumaran benzylic ether reductase) family; Vitis vinifera [Mauge 2010]
- enzyme is part of the isoflavone reductase group of the reductase-epimerase-dehydrogenase family of enzymes; Desmodium uncinatum [Tanner 2003]
- ANR; Arabidopsis thaliana, Medicago truncatula [Xie 2004]
- anthocyanidin reductase; Arabidopsis thaliana, Medicago truncatula [Xie 2004]
- BAN; Arabidopsis thaliana, Medicago truncatula [Xie 2004]
- CsLAR; Camellia sinensis [Zhao 2017, Pang 2013, Wang 2018]
- FeLAR1; Fagopyrum esculentum [Matsui 2016]
- FeLAR2; Fagopyrum esculentum [Matsui 2016]
- FeLAR3; Fagopyrum esculentum [Matsui 2016]
- LAR; Desmodium uncinatum, Camellia sinensis, Vitis vinifera, Diospyros kaki, Populus trichocarpa, Gossypium hirsutum, Fagopyrum esculentum, Medicago truncatula [Tanner 2003, Punyasiri 2004, Gagne 2009, Wang 2010, Mauge 2010, Lacampagne 2010, Wang 2013, Xiao 2014, Kumar 2017, Wen 2015, Matsui 2016, Zhao 2017, Liu 2016, Pang 2013]
- LAR1; Vitis vinifera, Malus asiatica, Malus sikkimensis, Malus prunifolia, Malus domestica [Mauge 2010, Liao 2015, Wen 2015]
- lar2; Malus domestica, Vitis vinifera [Liao 2015, Wen 2015]
- LARa; Camellia sinensis [Pang 2013, Wang 2018]
- LarB; Camellia sinensis [Wang 2018]
- LarC; Camellia sinensis [Wang 2018]
- leucoanthocyanidin 4-reductase; Camellia sinensis [Punyasiri 2004]
- leucoanthocyanidin reductase; Vitis vinifera, Populus trichocarpa, Theobroma cacao, Gossypium hirsutum [Gagne 2009, Mauge 2010, Wang 2013, Liu 2013, Xiao 2014]
- MdLAR1; Malus domestica [Liao 2015]
- MdLAR2; Malus domestica [Liao 2015]
- MtLAR; Medicago truncatula [Liu 2016]
- PaLAR3; Picea abies [Nemesio-Gorriz 2016]
- PtrLAR1; Populus trichocarpa [Wang 2013]
- PtrLAR3; Populus trichocarpa [Yuan 2012]
- TcLAR; Theobroma cacao [Liu 2013]
- Vv lar1; Vitis vinifera [Wen 2015]
- Vv lar2; Vitis vinifera [Wen 2015]

References:
[Stafford 1984] Stafford, H.A.; Lester, H.H. Flavan-3-ol biosynthesis. The conversion of (+)-dihydroquercetin and flavan-3,4-cis-diol (leucocyanidin) to (+)-catechin by reductases extracted from cell suspension cultures of douglas fir (1984), Plant Physiol., 76, 184-186.
[Joseph 1998] Joseph, R.; Tanner, G.; Larkin, P. Proanthocyanidin synthesis in the forage legume Onobrychis viciifolia. A study of chalcone synthase, dihydroflavonol 4-reductase and leucoanthocyanidin 4-reductase in developing leaves (1998), Aust. J. Plant Physiol., 25, 271-278.
[Tanner 2003] Tanner, G.J.; Francki, K.T.; Abrahams, S.; Watson, J.M.; Larkin, P.J.; Ashton, A.R. Proanthocyanidin biosynthesis in plants. Purification of legume leucoanthocyanisdin reductase and molecular cloning of its own cDNA (2003), J. Biol. Chem., 278, 31647-31656.
[Tanner 1993] Tanner, G.J.; Kristiansen, K.N. Synthesis of 3,4-cis[3H]leucocyanidin and enzymic reduction to catechin (1993), Anal. Biochem., 209, 274-277.
[Xie 2004] Xie, D.Y.; Sharma, S.B.; Dixon, R.A. Anthocyanidin reductases from Medicago truncatula and Arabidopsis thaliana (2004), Arch. Biochem. Biophys., 422, 91-102.
[Punyasiri 2004] Punyasiri, P.A.; Abeysinghe, I.S.; Kumar, V.; Treutter, D.; Duy, D.; Gosch, C.; Martens, S.; Forkmann, G.; Fischer, T.C. Flavonoid biosynthesis in the tea plant Camellia sinensis: properties of enzymes of the prominent epicatechin and catechin pathways (2004), Arch. Biochem. Biophys., 431, 22-30.
[Bogs 2005] Bogs, J.; Downey, M.O.; Harvey, J.S.; Ashton, A.R.; Tanner, G.J.; Robinson, S.P. Proanthocyanidin synthesis and expression of genes encoding leucoanthocyanidin reductase and anthocyanidin reductase in developing grape berries and grapevine leaves (2005), Plant Physiol., 139, 652-663.
[Paolocci 2007] Paolocci, F.; Robbins, M.P.; Madeo, L.; Arcioni, S.; Martens, S.; Damiani, F. Ectopic expression of a basic helix-loop-helix gene transactivates parallel pathways of proanthocyanidin biosynthesis. structure, expression analysis, and genetic control of leucoanthocyanidin 4-reductase and anthocyanidin reductase genes in Lotus corniculatus (2007), Plant Physiol., 143, 504-516.
[Pfeiffer 2006] Pfeiffer, J.; Kuehnel, C.; Brandt, J.; Duy, D.; Punyasiri, P.A.; Forkmann, G.; Fischer, T.C. Biosynthesis of flavan 3-ols by leucoanthocyanidin 4-reductases and anthocyanidin reductases in leaves of grape (Vitis vinifera L.), apple (Malus x domestica Borkh.) and other crops (2006), Plant Physiol. Biochem., 44, 323-334.
[Gagne 2009] Gagne, S.; Lacampagne, S.; Claisse, O.; Geny, L. Leucoanthocyanidin reductase and anthocyanidin reductase gene expression and activity in flowers, young berries and skins of Vitis vinifera L. cv. Cabernet-Sauvignon during development (2009), Plant Physiol. Biochem., 47, 282-290.
[Wang 2010] Wang, Y.; Zhang, Q.; Luo, Z. Isolation and expression of gene encoding leucoanthocyanidin reductase from Diospyros kaki during fruit development (2010), Biol. Plant., 54, 707-710.
[Mauge 2010] Mauge, C.; Granier, T.; dEstaintot, B.L.; Gargouri, M.; Manigand, C.; Schmitter, J.M.; Chaudiere, J.; Gallois, B. Crystal structure and catalytic mechanism of leucoanthocyanidin reductase from Vitis vinifera (2010), J. Mol. Biol., 397, 1079-1091.
[Lacampagne 2010] Lacampagne, S.; Gagne, S.; Geny, L. Involvement of abscisic acid in controlling the proanthocyanidin biosynthesis pathway in grape skin: new elements regarding the regulation of tannin composition and leucoanthocyanidin reductase (LAR) and anthocyanidin reductase (ANR) activities and expres (2010), J. Plant Growth Regul., 29, 81-90.
[Wang 2013] Wang, L.; Jiang, Y.; Yuan, L.; Lu, W.; Yang, L.; Karim, A.; Luo, K. Isolation and characterization of cDNAs encoding leucoanthocyanidin reductase and anthocyanidin reductase from Populus trichocarpa (2013), PLoS ONE, 8, e64664.
[Liu 2013] Liu, Y.; Shi, Z.; Maximova, S.; Payne, M.J.; Guiltinan, M.J. Proanthocyanidin synthesis in Theobroma cacao: genes encoding anthocyanidin synthase, anthocyanidin reductase, and leucoanthocyanidin reductase (2013), BMC Plant Biol., 13, 202.
[Yuan 2012] Yuan, L.; Wang, L.; Han, Z.; Jiang, Y.; Zhao, L.; Liu, H.; Yang, L.; Luo, K. Molecular cloning and characterization of PtrLAR3, a gene encoding leucoanthocyanidin reductase from Populus trichocarpa, and its constitutive expression enhances fungal resistance in transgenic plants (2012), J. Exp. Bot., 63, 2513-2524.
[Xiao 2014] Xiao, Y.H.; Yan, Q.; Ding, H.; Luo, M.; Hou, L.; Zhang, M.; Yao, D.; Liu, H.S.; Li, X.; Zhao, J.; Pei, Y. Transcriptome and biochemical analyses revealed a detailed proanthocyanidin biosynthesis pathway in brown cotton fiber (2014), PLoS ONE, 9, e86344.
[Kumar 2017] Kumar, V.; Yadav, S.K. Pyramiding of tea dihydroflavonol reductase and anthocyanidin reductase increases flavan-3-ols and improves protective ability under stress conditions in tobacco (2017), 3 Biotech, 7, 177 .
[Liao 2015] Liao, L.; Vimolmangkang, S.; Wei, G.; Zhou, H.; Korban, S.S.; Han, Y. Molecular characterization of genes encoding leucoanthocyanidin reductase involved in proanthocyanidin biosynthesis in apple (2015), Front. Plant Sci., 6, 243 .
[Wen 2015] Wen, P.F.; Ji, W.; Gao, M.Y.; Niu, T.Q.; Xing, Y.F.; Niu, X.Y. Accumulation of flavanols and expression of leucoanthocyanidin reductase induced by postharvest UV-C irradiation in grape berry (2015), Genet. Mol. Res., 14, 7687-7695 .
[Matsui 2016] Matsui, K.; Hisano, T.; Yasui, Y.; Mori, M.; Walker, A.R.; Morishita, T.; Katsu, K. Isolation and characterization of genes encoding leucoanthocyanidin reductase (FeLAR) and anthocyanidin reductase (FeANR) in buckwheat (Fagopyrum esculentum) (2016), J. Plant Physiol., 205, 41-47 .
[Zhao 2017] Zhao, L.; Jiang, X.L.; Qian, Y.M.; Wang, P.Q.; Xie, D.Y.; Gao, L.P.; Xia, T. Metabolic characterization of the anthocyanidin reductase pathway involved in the biosynthesis of flavan-3-ols in elite Shuchazao tea (Camellia sinensis) cultivar in the Field (2017), Molecules, 22, E2241 .
[Liu 2016] Liu, C.; Wang, X.; Shulaev, V.; Dixon, R.A. A role for leucoanthocyanidin reductase in the extension of proanthocyanidins (2016), Nat. Plants, 2, 16182 .
[Pang 2013] Pang, Y.; Abeysinghe, I.S.B.; He, J.; He, X.; Huhman, D. Mewan, K.M.; Sumner, L.W.; Yun, J.; Dixon, R.A. Functional characterization of proanthocyanidin pathway enzymes from tea and their application for metabolic engineering (2013), Plant Physiol., 161, 1103-1116 .
[Nemesio-Gorriz 2016] Nemesio-Gorriz, M.; Hammerbacher, A.; Ihrmark, K.; Kaellman, T.; Olson, A.; Lascoux, M.; Stenlid, J.; Gershenzon, J.; Elfstrand, M. Different alleles of a gene encoding leucoanthocyanidin reductase (PaLAR3) influence resistance against the fungus Heterobasidion parviporum in Picea abies (2016), Plant Physiol., 171, 2671-2681 .
[Wang 2018] Wang, P.; Zhang, L.; Jiang, X.; Dai, X.; Xu, L.; Li, T.; Xing, D.; Li, Y.; Li, M.; Gao, L.; Xia, T. Evolutionary and functional characterization of leucoanthocyanidin reductases from Camellia sinensis (2018), Planta, 247, 139-154 .
[Kim 2014] Kim, Y.B.; Thwe, A.A.; Kim, Y.; Li, X.; Cho, J.W.; Park, P.B.; Valan Arasu, M.; Abdullah Al-Dhabi, N.; Kim, S.J.; Suzuki, T.; Hyun Jho, K.; Park, S.U. Transcripts of anthocyanidin reductase and leucoanthocyanidin reductase and measurement of catechin and epicatechin in tartary buckwheat (2014), ScientificWorldJournal, 2014, 726567 .